MNXR170746: reaction in the MetaNetX namespace

Reaction: diphosphate + delta-cadinene = (2E,6E)-farnesyl diphosphate
Mass and charge balanced.

The same reaction in each source database:
- Rhea 56556: (2E,6E)-farnesyl diphosphate = delta-cadinene + diphosphate
